Organism: Neisseria gonorrhoeae (strain NCCP11945)

Sub-pathway: 5-formamido-1-(5-phospho-D-ribosyl)imidazole-4-carboxamide from 5-amino-1-(5-phospho-D-ribosyl)imidazole-4-carboxamide (10-formyl THF route)
Step 1 of 1: Bifunctional purine biosynthesis protein PurH, gene purH (NGK_1731), UniProt B4RP71, EC 2.1.2.3, 3.5.4.10
  (6R)-10-formyltetrahydrofolate + 5-amino-1-(5-phospho-beta-D-ribosyl)imidazole-4-carboxamide = 5-formamido-1-(5-phospho-D-ribosyl)imidazole-4-carboxamide + (6S)-5,6,7,8-tetrahydrofolate [RHEA:22192]
  IMP + H2O = 5-formamido-1-(5-phospho-D-ribosyl)imidazole-4-carboxamide [RHEA:18445]
  Evidence for the pathway: by sequence model

Sub-pathway: IMP from 5-formamido-1-(5-phospho-D-ribosyl)imidazole-4-carboxamide
Step 1 of 1: Bifunctional purine biosynthesis protein PurH, gene purH (NGK_1731), UniProt B4RP71, EC 2.1.2.3, 3.5.4.10
  (6R)-10-formyltetrahydrofolate + 5-amino-1-(5-phospho-beta-D-ribosyl)imidazole-4-carboxamide = 5-formamido-1-(5-phospho-D-ribosyl)imidazole-4-carboxamide + (6S)-5,6,7,8-tetrahydrofolate [RHEA:22192]
  IMP + H2O = 5-formamido-1-(5-phospho-D-ribosyl)imidazole-4-carboxamide [RHEA:18445]
  Evidence for the pathway: by sequence model

Pathway: IMP biosynthesis via de novo pathway (purine metabolism) in Neisseria gonorrhoeae (strain NCCP11945).
